ARID4B (AT rich interactive domain 4B (RBP1-like))
Signalling relations curated in SPIKE. Organism: Homo sapiens.

Member of: SIN3A complex (complex)
Upstream: mir-17 inhibits (-) ARID4B [Landais 2007, PMID 17575136]
Upstream: ATM regulates (effect not stated) ARID4B by phosphorylation [Matsuoka 2007, PMID 17525332]
Interacts with: RANBP2 (Y2H) [PMID 20936779]